Caption: Biosynthesis and metabolic activation of the estrogens E1 and E2. One of the major metabolic pathways of E1 and E2 leads to 2- and 4-catechol derivatives, which further oxidize to yield the corresponding reactive quinones. The quinones can react with DNA to form depurinating DNA adducts. In the deactivation pathway, which operates in parallel, the catechol derivatives are methylated to form methoxy catechol estrogens; in addition, the quinones are reduced by quinone reductase, as well as being conjugated with GSH, and, are thus rendered harmless. A shift in the apparent balance between these activating and deactivating pathways towards formation of depurinating DNA adducts could lead to the initiation of breast cancer.
Paper: Urine Biomarkers of Risk in the Molecular Etiology of Breast Cancer. Nilesh W. Gaikwad, et al. Breast Cancer (Auckl). 2009;3:1-8. PMC3086311, F1
Pathway figure: Biosynthesis and metabolic activation of the estrogens E1 and E2
